Pathway: (R)-pantothenate biosynthesis
Organism: Deinococcus geothermalis (strain DSM 11300 / CIP 105573 / AG-3a)

Class: Cofactor biosynthesis

Sub-pathway: (R)-pantoate from 3-methyl-2-oxobutanoate
Step 1 of 2: 3-methyl-2-oxobutanoate hydroxymethyltransferase, gene panB (Dgeo_0411), UniProt Q1J1C0, EC 2.1.2.11
  (6R)-5,10-methylene-5,6,7,8-tetrahydrofolate + 3-methyl-2-oxobutanoate + H2O = 2-dehydropantoate + (6S)-5,6,7,8-tetrahydrofolate [RHEA:11824]
  Cofactors: Mg(2+)
  Location: Cytoplasm
  Function: Catalyzes the reversible reaction in which hydroxymethyl group from 5,10-methylenetetrahydrofolate is transferred onto alpha-ketoisovalerate to form ketopantoate.
  Evidence for the pathway: by sequence model

Sub-pathway: beta-alanine from L-aspartate
Step 1 of 1: Aspartate 1-decarboxylase, gene panD (Dgeo_1422), UniProt Q1IYG7, EC 4.1.1.11
  L-aspartate + H(+) = beta-alanine + CO2 [RHEA:19497]
  Cofactors: pyruvate
  Location: Cytoplasm
  Function: Catalyzes the pyruvoyl-dependent decarboxylation of aspartate to produce beta-alanine.
  Evidence for the pathway: by sequence model

Sub-pathway: (R)-pantothenate from (R)-pantoate and beta-alanine
Step 1 of 1: Pantothenate synthetase, gene panC (Dgeo_0670), UniProt Q1J0L2, EC 6.3.2.1
  (R)-pantoate + beta-alanine + ATP = (R)-pantothenate + AMP + diphosphate + H(+) [RHEA:10912]
  Location: Cytoplasm
  Function: Catalyzes the condensation of pantoate with beta-alanine in an ATP-dependent reaction via a pantoyl-adenylate intermediate.
  Evidence for the pathway: by sequence model
